Organism: Homo sapiens
Source: PhosphoSitePlus regulatory sites

Modified sites with a known effect (7):
- Y46 phosphorylation: SFFDGDCyIILAIHK | domain Gelsolin | process: cytoskeletal reorganization | PMID 12269817
- Y60 phosphorylation: KTASSLSyDIHYWIG | domain Gelsolin | function: molecular association, regulation; intracellular localization | process: cytoskeletal reorganization | protein binding: ACTB (induced) | PMID 12269817; 15342783
- Y64 phosphorylation: SLSYDIHyWIGQDSS | domain Gelsolin | process: cytoskeletal reorganization | PMID 12269817
- Y81 phosphorylation: EQGAAAIyTTQMDDF | domain Gelsolin | function: molecular association, regulation; intracellular localization | process: cytoskeletal reorganization | protein binding: ACTB (induced) | PMID 12269817; 15342783
- T206 phosphorylation: DQERGGRtYVGVVDG | domain Gelsolin | process: cytoskeletal reorganization | note: membrane fusion;  upon membrane fusion with Sendai virosomes | PMID 29074568
- Y256 phosphorylation: LKAALKLyHVSDSEG | function: molecular association, regulation; intracellular localization | process: cytoskeletal reorganization | protein binding: ACTB (induced) | PMID 12269817; 15342783
- Y286 phosphorylation: LLSHEDCyILDQGGL | domain Gelsolin | process: cell motility, altered; cytoskeletal reorganization | PMID 16921170

Protein: VIL1 (villin 1)
Protein type: Actin-binding; Motility/polarity/chemotaxis
UniProt: P09327
